Organisms with evidence: Corynebacterium glutamicum ATCC 13032, Bacillus subtilis, Escherichia coli str. K-12 substr. MG1655, Methanocaldococcus jannaschii, Arabidopsis thaliana, Halomonas elongata DSM 2581, Vibrio cholerae, Corynebacterium glutamicum, Bacillus licheniformis, Glycine max, Mycobacterium tuberculosis H37Rv, Lysinibacillus sphaericus
Source: MetaCyc
The source copy stores no step order; order and directions below are inferred from shared metabolites.

Reactions in order:
1. L-aspartate + ATP => L-aspartyl-4-phosphate + ADP (EC 2.7.2.4)
   enzyme: aspartokinase [Corynebacterium glutamicum], encoded by lysCβ (Cgl0251)
   enzyme: aspartate kinase I [Bacillus subtilis], encoded by dapG (BSU16760); inhibited by meso-diaminopimelate; located in cytosol
   enzyme: aspartate kinase [Escherichia coli], encoded by thrA (b0002); activated by L-homoserine; inhibited by L-threonine (competitive), L-lysine
   enzyme: aspartate kinase [Methanocaldococcus jannaschii], encoded by MJ0571; cofactors: Mg2+; inhibited by L-threonine (competitive)
   enzyme: aspartate kinase [Escherichia coli], encoded by lysC (b4024); inhibited by L-lysine (allosteric), S-(2-aminoethyl)-L-cysteine, L-leucine; located in cytosol
   enzyme: aspartate kinase [Escherichia coli], encoded by metL (b3940); located in cytosol
   enzyme: aspartate kinase [Arabidopsis thaliana], encoded by AK3 (At3g02020)
   enzyme: aspartate kinase II [Bacillus subtilis], encoded by lysCβ (BSU28470); activated by ammonium, K+; inhibited by L-lysine (noncompetitive)
   enzyme: aspartokinase [Halomonas elongata DSM 2581], encoded by lysC (E1V8H0)
   enzyme: aspartate kinase III [Bacillus subtilis], encoded by yclM (BSU03790); activated by L-threonine (allosteric); inhibited by L-lysine (noncompetitive)
2. L-aspartyl-4-phosphate + NADPH + H+ <=> L-aspartate 4-semialdehyde + phosphate + NADP+ (EC 1.2.1.11)
   enzyme: aspartate-semialdehyde dehydrogenase [Methanocaldococcus jannaschii], encoded by asd (MJ0205)
   enzyme: aspartate semialdehyde dehydrogenase [Arabidopsis thaliana], encoded by AT1G14810 (Q8VYI4)
   enzyme: aspartate-β-semialdehyde dehydrogenase [Vibrio cholerae], encoded by asd (VC_2036)
   enzyme: aspartate-semialdehyde dehydrogenase [Halomonas elongata DSM 2581], encoded by asd (E1VB58); inhibited by formaldehyde
   enzyme: aspartate-semialdehyde dehydrogenase [Escherichia coli], encoded by asd (b3433); inhibited by glutathione, boric acid, 5,5'-dithio-bis-2-nitrobenzoate, ammonium, Na+, L-2-amino-4-oxo-5-chloropentanoate (competitive), K+, iodoacetate (noncompetitive), p-hydroxymercuribenzoate (noncompetitive), tris, N-ethylmaleimide (noncompetitive), L-cystine; located in cytosol
   enzyme: aspartate semialdehyde dehydrogenase [Bacillus subtilis], encoded by asd (BSU16750)
3. pyruvate + L-aspartate 4-semialdehyde => (2S,4S)-4-hydroxy-2,3,4,5-tetrahydrodipicolinate + H2O + H+ (EC 4.3.3.7)
   enzyme: 4-hydroxy-tetrahydrodipicolinate synthase [Corynebacterium glutamicum], encoded by dapA (Cgl1971)
   enzyme: 4-hydroxy-tetrahydrodipicolinate synthase [Bacillus licheniformis], encoded by dapA (Q65JG7)
   enzyme: dihydrodipicolinate synthase [Bacillus subtilis], encoded by dapA (BSU16770); located in cytosol
   enzyme: 4-hydroxy-tetrahydrodipicolinate synthase [Escherichia coli], encoded by dapA (b2478); inhibited by 3-bromopyruvate (competitive), succinate semialdehyde (competitive), 2-oxopimelate (irreversible), dipicolinate (competitive), L-lysine (mixed), hydroxypyruvate, S-(2-aminoethyl)-L-cysteine; located in cytosol
   enzyme: 4-hydroxy-tetrahydrodipicolinate synthase, gene not recorded; inhibited by L-lysine (competitive)
   enzyme: 4-hydroxy-tetrahydrodipicolinate synthase [Glycine max], encoded by DapA; located in plastid
4. (2S,4S)-4-hydroxy-2,3,4,5-tetrahydrodipicolinate + NAD(P)H + H+ => (S)-2,3,4,5-tetrahydrodipicolinate + NAD(P)+ + H2O (EC 1.17.1.8)
   enzyme: 4-hydroxy-tetrahydrodipicolinate reductase [Corynebacterium glutamicum], encoded by dapB (Cgl1973)
   enzyme: 4-hydroxy-tetrahydrodipicolinate reductase, gene not recorded; inhibited by dipicolinate (competitive), NADP+
   enzyme: 4-hydroxy-tetrahydrodipicolinate reductase [Bacillus subtilis], encoded by dapB (BSU22490); cofactors: FMN; inhibited by Cu2+, Fe3+, Cd2+, dipicolinate (noncompetitive), o-phenanthroline
   enzyme: 4-hydroxy-tetrahydrodipicolinate reductase [Mycobacterium tuberculosis], encoded by dapB (Rv2773c)
   enzyme: 4-hydroxy-tetrahydrodipicolinate reductase [Escherichia coli], encoded by dapB (b0031); inhibited by NADP+ (competitive); located in cytosol
5. H+ + (S)-2,3,4,5-tetrahydrodipicolinate + H2O <=> L-α-amino-ε-keto-pimelate (EC 3.5.99.-; spontaneous)
6. L-α-amino-ε-keto-pimelate + ammonium + NADPH + H+ <=> meso-diaminopimelate + NADP+ + H2O (EC 1.4.1.16)
   enzyme: meso-diaminopimelate D-dehydrogenase [Corynebacterium glutamicum], encoded by ddh (Cgl2617)
   enzyme: meso-diaminopimelate dehydrogenase [Lysinibacillus sphaericus], encoded by dapdh (Q9KWR0); cofactors: NADP+; inhibited by D,D-diaminopimelate (competitive), L,L-diaminopimelate (competitive)
7. meso-diaminopimelate + H+ => L-lysine + CO2 (EC 4.1.1.20)
   enzyme: diaminopimelate decarboxylase [Bacillus subtilis], encoded by lysA (BSU23380); cofactors: pyridoxal 5'-phosphate; inhibited by L-lysine (competitive)
   enzyme: diaminopimelate decarboxylase [Arabidopsis thaliana], encoded by AT3G14390 (At3g14390), AT5G11880 (At5g11880)
   enzyme: diaminopimelate decarboxylase [Escherichia coli], encoded by lysA (b2838); cofactors: pyridoxal 5'-phosphate; activated by 2,3-bis(sulfanyl)propan-1-ol; inhibited by 1,2-diaminopropanoate (competitive), penicillamine, L-lysine, L-glutamate (competitive), L-cystine (competitive), alpha-aminopimelate (competitive); located in cytosol

Genes (18): lysCβ, dapG, thrA, MJ0571, lysC, metL, AK3, yclM, asd, AT1G14810, dapA, DapA, dapB, ddh, dapdh, lysA, AT3G14390, AT5G11880

This is the pathway L-lysine biosynthesis III

Identifier: PWY-2942
Pathway class: L-lysine Biosynthesis
Expected taxonomic range: Bacteria
Key reactions: meso-diaminopimelate dehydrogenase
